Automatic matches of the figure's words to Homo sapiens gene names (unchecked): HIF1A, MYC, TRAP1, SRC, SIRT3
Automatic matches of the figure's words to Mus musculus gene names (unchecked): Hif1a, Myc, Trap1, ras, Src, Sirt3

Caption: Potential mechanisms of TRAP1 participation in metabolic rewiring. (a) TRAP1 binds to and inhibits electron transport chain (ETC) complexes II and IV in the mitochondria. TRAP1 interacts with protein deacetylase SIRT3 in mitochondria and is reported to inhibit cyclophilin D (CypD), thereby preventing permeability transition pore (PTP) opening and inhibiting apoptosis due to cytochrome c release. (b) Further, TRAP1 activity is enhanced by phosphorylation via several pathways. Note that it remains unclear whether this happens before or after mitochondrial import of TRAP1. (c) ETC complex II inhibition by TRAP1 leads to succinate accumulation, which in turn inhibits prolyl hydroxylases in the cytosol to stabilize HIF1α. Stabilized HIF1α and Myc together activate a pseudo-hypoxic program, which further upregulates TRAP1 gene expression. (d) Inside mitochondria, TRAP1 also binds to ETC complexes I, III, and V (ATP synthase), but with unknown effects. (e) While TRAP1 tetramers exist alongside TRAP1 dimers in the mitochondrial matrix, determinants of the ratio of dimer to tetramer and any functional significance remain enigmatic. (f) TRAP1 presence and absence affect mitochondrial carbon preference. TRAP1 KO cells downregulate glucose- and pyruvate-derived carbon entry into the TCA cycle. A significant proportion of glucose is diverted to the pentose phosphate pathway (PPP) where it is used for the synthesis of NADPH reducing equivalents, perhaps to counter increased reactive oxygen species (ROS) that are characteristic of TRAP1 KO cells, and for the synthesis of ribose sugars. Pyruvate, upon decarboxylation, normally enters the TCA cycle and contributes to formation of acetyl-CoA, an important TCA cycle intermediate. In glycolysis, pyruvate is preferentially metabolized to lactate, generating NAD+ as a by-product of the reaction, at the expense of NADH. As with NADPH, increased levels of NADH provide more reducing equivalents to counter the increased ROS characteristic of TRAP1 KO. In contrast, TRAP1 KO cells utilize anaplerotic glutamine metabolism to maintain a functional TCA cycle by providing glutamine-derived carbon.
Paper: The Mitochondrial HSP90 Paralog TRAP1: Structural Dynamics, Interactome, Role in Metabolic Regulation, and Inhibitors. Abhinav Joshi, et al. Biomolecules. 2022 Jul;12(7):880. PMC9312948, F2
Pathway figure: Mitochondrial HSP90 Paralog TRAP1: Structural Dynamics, Interactome, Role in Metabolic Regulation, and Inhibitors
